A pathway in Homo sapiens.

Interactions (the order is not curated; it follows the arrows of the diagram):
1. MTOR => MTOR
2. ULK1:ULK2:RB1CC1:autophagy initiation complex:ATG13 {P} complex => (ULK1 {P at Ser758, P at Ser638}, ULK2 {P}, ATG13 {P}) (catalysed by MTOR)
3. ULK1:ULK2:RB1CC1:autophagy initiation complex:ATG13 {P} complex stimulates BECN1 {P}:PIK3R4:PIK3C3 complex (stimulated by (nsp6, nsp567))
4. BECN1 {P}:PIK3R4:PIK3C3 complex -> ZFYVE1
5. endoplasmic reticulum -> EDEMosome
6. EDEMosome -> DMV double membrane vesicle
7. (WIPI1, ZFYVE1) stimulates Autophagosome
8. Autophagosome -> Autolysosome (inhibited by SARS, IBV, MHV; SARS-CoV-2; PRRSV (nsp6, nsp567); promoted by Lysozome; PMID 24991833)
9. ATG12 -> (ATG5, ATG12) (with ATG5; catalysed by (ATG7, ATG10))
10. (ATG5, ATG12) -> (ATG16L1, ATG16L2, ATG5, ATG12) (with (ATG16L1, ATG16L2))
11. (ATG16L1, ATG16L2, ATG5, ATG12) -> (ATG3, ATG4A, ATG7)
12. LC3 (MAP1LC3A) [EDEMosome] -> (PE, LC3 (MAP1LC3A)) (also taking part, side not shown in the drawing: PE; catalysed by (ATG3, ATG4A, ATG7))

Genes and proteins (20): ULK1, ULK2, RB1CC1, BECN1, PIK3R4, MTOR, PIK3C3, WIPI1, ZFYVE1, ATG13, ATG7, ATG10, ATG5, ATG12, ATG16L1, ATG3, ATG4A, ATG16L2, MAP1LC3A, nsp6

Metabolites: PE

This is the pathway: Host-pathogen interaction of human coronaviruses - autophagy
Organism: Homo sapiens. WikiPathways WP4863.
Classified as: autophagy pathway; disease pathway; viral infectious disease; severe acute respiratory syndrome

This pathway describes the induction and modulation of the human autophagy system during human coronavirus infection. The information is based on the review of Fung and Liu [10.1146/annurev-micro-020518-115759]. Autophagy is usually a stress mediated defense mechanism and can protect against pathogen infection. On the other hand it is known from several viruses that they can hijack the cellular autophagy system for proliferation [10.1074/jbc.M306124200]. For human coronaviruses it is presumed that coronaviruses stimulate the initiation of autophagy due to infection initiated stress for which PIK3R4 (VPS15), PIK3C3 (VPS34) and BECN1 (beclin1) are key proteins. Additionally, nsp6 (and nsp567 from other virus species than SARS-CoV) inhibit maturation of autolysosomes. Nsp6 is involved in the formation of double membrane vesicles and therefore has side effects on the formation of normal cellular vesicles [10.4161/auto.29309].

Diagram labels: Initiation; Legend; virus protein; (inactive); phosphorylation; PRRSV; virus type/species Phosphorylation; SARS-CoV-2; SARS, IBV, MHV; Nucleation; MHV, EAV infection; Elongation; Maturation
References:
- Cottam EM et al. (2014) Coronavirus NSP6 restricts autophagosome expansion. Autophagy. PMID 24991833
- Fung TS et al. (2019) Human Coronavirus: Host-Pathogen Interaction. Annu Rev Microbiol. PMID 31226023